Relations of Homo sapiens O,O-diethyl thiophosphate in HumanCyc, through Pathway Commons
These relations were computed from reaction records, so a cited paper may support only one of the underlying steps.

O,O-diethyl thiophosphate is produced from aminoparathion; parathion.